NO (Nitrogen monoxide)
Signalling relations curated in SPIKE. Organism: Homo sapiens.

- Downstream: NO activates (+) SGC(A3-B3) by physical interaction, acting on GUCY1A1 [Roy 2006, PMID 16882726]
- Downstream: NO activates (+) SGC1(A2-B2) by physical interaction, acting on GUCY1A2 [Roy 2006, PMID 16882726]
- Downstream: NO activates (+) SGC(A2-B3) by physical interaction, acting on GUCY1A2 [Roy 2006, PMID 16882726]
- Downstream: NO activates (+) SGC(A3-B2) by transcription regulation, acting on GUCY1A1 [Roy 2006, PMID 16882726]
- Downstream: NO activates (+) cGMP by indirect [Mujoo 2011, PMID 22019632]
- Downstream: NO inhibits (-) NFKB1 [Jeannin 2008, PMID 18495079]
- Downstream: NO inhibits (-) YY1 by physical interaction [Jeannin 2008, PMID 18495079]